BOI1, Boi1p (Saccharomyces cerevisiae S288c)

Lipid-related gene in the LIPID MAPS Proteome Database (LMP007056). Gene ID 852193. UniProt P38041.

Synonyms: BOB1; GIN7
Alternate names: Boi1p
Function: Binds to the BEM1 protein.
Similarity: Contains 1 PH domain. {ECO:0000255 PROSITE- ProRule:PRU00145}.
Similarity: Contains 1 SAM (sterile alpha motif) domain. {ECO:0000255 PROSITE-ProRule:PRU00184}.
Similarity: Contains 1 SH3 domain. {ECO:0000255 PROSITE- ProRule:PRU00192}.
GO function: phospholipid binding (IDA)
GO process: budding cell apical bud growth (IGI); cytokinesis, completion of separation (IGI)
GO component: cellular bud (IDA); cellular bud neck (IDA); site of polarized growth (IDA)
Domains: Pleckstrin homology domain; Pleckstrin homology-like domain; SH3_domain; Sterile alpha motif domain; Sterile alpha motif, type 2; Sterile alpha motif/pointed domain